Protein complexes predicted from mass spectrometry experiments, hu.MAP 3.0, confidence level 1 of 6 (1 is the highest)
Organism: Homo sapiens
Each line gives the genes, then the name.

SLIT3, HOXC6, CCL3, EMX1, FOXM1, ENPP2, FJX1, NDNF, XTBD1, BEX4, HS3ST3B1 -> Complex 04400.1
KIF5C, KIF5B, KLC1, KIF5A, KLC3, SYNE4, KLC2, KLC4 -> Complex 04401.1
WTIP, TRIP6, EFL1, SAE1 -> Complex 04402.1
ZNF784, FLYWCH2 -> Complex 04403.1
BID, RNF4 -> Complex 04404.1
COPE, COPB2, ARCN1, COPB1, COPA, COPZ1, SACM1L, COPZ2, COPG2, COPG1 -> Complex 04405.1
CYB5B, CELF3, CELF5 -> Complex 04406.1
RBM25, JMJD6 -> Complex 04407.1
SLC25A52, PDPN, EVA1B -> Complex 04408.1
CHRM4, GSPT1 -> Complex 04409.1
S1PR4, SLC7A2, TMPPE -> Complex 04410.1
TTC9C, FBH1 -> Complex 04411.1
CD82, NAT8, Q9UHF3 -> Complex 04412.1
FGF19, NPTX1 -> Complex 04413.1
MNT, MLXIP, MLXIPL, MLX -> Complex 04414.1
FAM25A, ACP7, CERS3, NDRG1, TPPP3, IL36RN -> Complex 04415.1
ADD1, ADD2, ANKRD29, ADD3 -> Complex 04416.1
MAP2, PRKACG -> Complex 04417.1
S1PR1, TTYH2, COX16 -> Complex 04418.1
ZBED4, LMO2, MN1, GORAB, MEX3C, IPMK, PCLO -> Complex 04419.1
COL13A1, SYNPR -> Complex 04420.1
KITLG, ACOT6 -> Complex 04421.1
SEPHS1, SEPHS2 -> Complex 04422.1
MFSD11, PGM3, GALK1, COX20 -> Complex 04423.1
GGCT, TRIM25, TREX2 -> Complex 04424.1
LRP3, HRC, OC90, ZNF101 -> Complex 04425.1
ST3GAL4, PCSK9 -> Complex 04426.1
CENPI, CENPK, CENPH -> Complex 04427.1
ARHGEF11, GMPPA, PAK5 -> Complex 04428.1
PHGDH, EPN3 -> Complex 04429.1
LRRC61, PLEKHA1 -> Complex 04430.1
UNC119B, LZTS1 -> Complex 04431.1
CCN2, EP300, CREBBP -> Complex 04432.1
MVD, GTF2I, GTF2IRD2B, GTF2IRD2, PHPT1 -> Complex 04433.1
CFLAR, CASP8 -> Complex 04434.1
BACH1, MAFB -> Complex 04435.1
MOCOS, WRAP53 -> Complex 04436.1
DUSP7, DUSP9 -> Complex 04437.1
BMX, CC2D1B, USP24 -> Complex 04438.1
PON1, PON3 -> Complex 04439.1
